The Bon Domain-containing Protein (Bon DP) Family (TC 8.A.213)

Transporter Classification Database family. Class 8: Accessory Factors Involved in Transport; subclass 8.A: Auxiliary transport proteins. 6 transport systems.

8.A.213.1.1  The Bon domain-containing protein, DolP, of 191 aas and one N-terminal TMS. This protein plays an important role in maintaining outer membrane integrity (Bryant et al. 2020, Ranava et al. 2021). It supports proper folding and function of BamA under envelope stress conditions (Ranava et al. 2021) and binds specifically to anionic phospholipids via the BON 2 domain (Bryant et al. 2020). This interaction is essential for function and guides the protein to the cell division site. It mediates co-selection of antibiotic and heavy metal resistance in bacteria (Sun et al. 2023). It functions like an efflux pump to confer resistance to various antibiotics, especially for ceftazidime, with a >32-fold increase in minimal inhibitory concentration (MIC). The BON protein could interact with several metal ions, such as copper and silver, which have been associated with the induced co-regulation of antibiotic and heavy metal resistance in bacteria. The BON protein was shown to spontaneously self-assemble into a trimer and generate a central pore-like architecture for antibiotic transport. A WXG motif as a molecular switch is essential for forming the transmembrane oligomeric pores and controls the interaction between the BON protein and the cell membrane. A mechanism termed "one-in, one-out", was proposed. This study provides new insights into the structure and function of BON proteins and a previously unidentified resistance mechanism (Sun et al. 2023).
  Example: Bon domain protein, DolP, of Escherichia coli K12
  Substrates: silver(1+), gold(1+), ceftazidime, drug
  Protein: dolP (P64596) - Outer membrane lipoprotein DolP - Escherichia coli (strain K12) - 1 TMS - Cell outer membrane / Lipid-anchor / Periplasmic side

8.A.213.1.2  Molecular chaparone, OsmY, of 201 aas and 1 N-terminal TMS.
  Example: OsmY of E. coli K12
  Protein: osmY (P0AFH8) - Osmotically-inducible protein Y - Escherichia coli (strain K12) - Periplasm

8.A.213.1.3  BON domain-containing protein of 208 aas and 1 N-terminal TMS.
  Example: BON domain protein of Rhodospirillaceae bacterium (marine metagenome)
  Protein: MBT3369234 - MBT3369234.1 MAG: BON domain-containing protein - Rhodospirillaceae bacterium - 1 TMS

8.A.213.1.4  BON domain-containing protein of 270 aas and 1 N-terminal TMS.
  Example: BON domain protein of Rheinheimera sp. MM224
  Protein: WP_264346655 - WP_264346655.1 BON domain-containing protein - Rheinheimera sp. MM224 - 1 TMS

8.A.213.1.5  Phospholipid-binding protein of 192 aas and 1 N-terminal TMS.
  Example: PL-BP of Candidatus Pelagibacter sp. (marine metagenome)
  Protein: MAH74360.1 - MAG: phospholipid-binding protein - Candidatus Pelagibacter sp. - 1 TMS

8.A.213.1.6  BON domain-containing protein of 213 aas and 2 TMSs, one N-terminal and one near the C-terminus.
  Example: BON domain protein of Magnetovibrio sp. (subsurface metagenome)
  Protein: MBL4747290.1 - MAG: BON domain-containing protein - Magnetovibrio sp. - 2 TMS